Curated chemical-gene interactions, Comparative Toxicogenomics Database
Organism: Mus musculus

Effects on cell and tissue processes:
- [[Cadmium co-treated with Arsenic co-treated with Mercury co-treated with Diclofenac co-treated with flumequine] affects lactose metabolic process] which results in increased abundance of the compound, in Plasma (PMID 38945390)
- Sodium Selenite inhibits the reaction [[[Cadmium co-treated with Arsenic co-treated with Mercury co-treated with Diclofenac co-treated with flumequine] affects lactose metabolic process] which results in increased abundance of the compound], in Plasma (PMID 38945390)

Compound: Lactose (MeSH D007785)
